Epoetin epsilon (INN)
KEGG drug D10000
Also called: Epoetin epsilon (genetical recombination) (JAN)

[Properties]
* Formula: C809H1301N229O240S5
* Exact mass: 18224.5242
* Mol weight: 18235.71
* Type: Peptide
* Sequence: APPRLICDSR VLERYLLEAK EAENITTGCA EHCSLNENIT VPDTKVNFYA WKRMEVGQQA VEVWQGLALL SEAVLRGQAL LVNSSQPWEP LQLHVDKAVS GLRSLTTLLR ALGAQKEAIS PPDAASAAPL RTITADTFRK LFRVYSNFLR GKLKLYTGEA CRTGD (Disulfide bridge: 7-161, 29-33)

[Efficacy]
* Anti-anemic, Erythropoietin receptor agonist

[Targets]
* EPOR

[Pathways of the targets]
* Cytokine-cytokine receptor interaction (hsa04060)
* JAK-STAT signaling pathway (hsa04630)
* Hematopoietic cell lineage (hsa04640)

[Classification]
* Anatomical Therapeutic Chemical (ATC) classification > B BLOOD AND BLOOD FORMING ORGANS > B03 ANTIANEMIC PREPARATIONS > B03X OTHER ANTIANEMIC PREPARATIONS > B03XA Other antianemic preparations > B03XA01 Erythropoietin
* Target-based classification of drugs > Cytokines and receptors > Cytokine receptors > CSF and other factor receptors > EPOR

[Comment]
* See erythropoietin [hsa:2056]
* ATC code: B03XA01
* Chemical structure group: DG00177
* Product (DG00177): D03231<JP/US> D03232<JP>

[Cross-references]
* CAS: 154725-65-2
* PubChem: 135626721
